A biochemical reaction

[Equation]
S-Adenosyl-L-methionine + Nocardicin E <=> 5'-Methylthioadenosine + Isonocardicin A

[Compounds]
* S-Adenosyl-L-methionine (C00019, C15H22N6O5S)
* 5'-Methylthioadenosine (C00170, C11H15N5O3S)
* Isonocardicin A (C00927, C23H24N4O9)
* Nocardicin E (C01739, C19H17N3O7)

[Substrate-product pairs]
* S-Adenosyl-L-methionine / 5'-Methylthioadenosine (RC00021)
* Isonocardicin A / Nocardicin E (RC01372)

[Pathways]
* Monobactam biosynthesis (map00261)
* Metabolic pathways (map01100)
* Biosynthesis of secondary metabolites (map01110)

[Modules]
* Nocardicin A biosynthesis, L-pHPG + arginine + serine => nocardicin A (M00736)

This reaction is S-adenosyl-L-methionine:nocardicin-E 3-amino-3-carboxypropyltransferase.
KEGG reaction R03072

[Enzymes]
* isonocardicin synthase (EC 2.5.1.38)

[Orthologs]
* isonocardicin synthase (nat, K19104)

[Cross-references]
* RHEA: 19848
